Candidate Homo sapiens genes, from OCR of the figure and alias matching: C2, C3, C5

Caption: Complement-mediated haemolysis in chronic cold agglutinin disease and cold agglutinin syndrome. Black arrows indicate major pathway; dotted arrows indicate minor pathway. C, complement; CA, cold agglutinin. Previously published in Biomed Res Int (Berentsen S, Sundic T. Red blood cell destruction in autoimmune hemolytic anaemia: role of complement and potential new targets for therapy. Biomed Res Int 2015; doi10.1155/2015/363278). Reproduced with permission. Copyright: S Berentsen and T Sundic.
Paper: Prophylactic use of eculizumab during surgery in chronic cold agglutinin disease. Eirik Tjønnfjord, et al. BMJ Case Rep. 2017;2017:bcr2016219066. PMC5612509, F1
Pathway figure: Complement-mediated haemolysis in chronic cold agglutinin disease and cold agglutinin syndrome
